# Generalized Absence Seizures
Organism: Homo sapiens
Source: DisGeNet, disease

Members (99):
ABAT, ABCC2, ACAT1, ACHE, ADORA2A, ADRA1B, AGT, ALAD, ALPL, APEX1, APOE, ATP7A, BCHE, BDNF, CAT, CCK, CDKL5, CHAT, CHRM1, CHRNA3, CHRNA4, CHRNA5, CHRNA7, CHRNB4, CLU, CNNM2, CNR1, CRH, CYP11A1, DRD1, DRD2, DRD3, FAAH, FGF2, FOS, FOXG1, GABRA5, GAD2, GAMT, GHRL, GNB3, GRIK1, HCN1, HTR1A, HTR1B, IDH2, IFNB1, IL1B, IL6, IMPA1
INS, KCNA2, KCNJ11, KCNQ2, LEP, LETM1, MECP2, MIB1, MPDZ, MT3, NGF, NGFR, NOS1, NOS2, NPY, NRP2, OPRK1, OPRM1, OXT, PAM, PDYN, PIGM, PLPPR1, PNKP, POLG, POMC, PRKCD, PTGS2, PVALB, RBFOX1, REST, SIGMAR1, SLC12A5, SLC17A7, SLC1A1, SLC2A1, SLC30A1, SLC6A1, SLC6A2, SLC8A1, SLC8A3, SOD2, SST, SSTR2, SYN2, TCF4, TRH, TSC1, TSC2